MNXR163554: ornithine lipid,2-oxoglutarate:oxygen oxidoreductase (ester-linked acyl 2-hydroxylase)

Reaction: 2-oxoglutarate (MNXM1368744) + O2 (MNXM735438) + Ornithine lipid (MNXM743683) = CO2 (MNXM13) + succinate (MNXM25) + 2-Hydroxyornithine lipid (MNXM743693)
Not balanced or not checked.
Compounds:
- 2-oxoglutarate (MNXM1368744; chebi:16810), C5H4O5, charge -2, SMILES O=C([O-])CCC(=O)C(=O)[O-]
- O2 (MNXM735438; chebi:15379), O2, charge 0, SMILES O=O
- Ornithine lipid (MNXM743683; keggC:C21672), C9H14N2O5*2, charge 0, SMILES [*]C(=O)OC([*])CC(=O)NC(CCCN)C(=O)O
- CO2 (MNXM13; chebi:16526), CO2, charge 0, SMILES O=C=O
- succinate (MNXM25; chebi:30031), C4H4O4, charge -2, SMILES O=C([O-])CCC(=O)[O-]
- 2-Hydroxyornithine lipid (MNXM743693; keggC:C21794), C10H16N2O6*2, charge 0, SMILES [*]C(CC(=O)NC(CCCN)C(=O)O)OC(=O)C([*])O
EC numbers: 1.14.11.58 (ornithine lipid ester-linked acyl 2-hydroxylase)

The same reaction in each source database:
- KEGG R11948 (ornithine lipid,2-oxoglutarate:oxygen oxidoreductase (ester-linked acyl 2-hydroxylase)): Ornithine lipid + 2-Oxoglutarate + Oxygen <=> 2-Hydroxyornithine lipid + Succinate + CO2
